Pathway figure: Multimodal regulation of host immunity by the gut microbiota (GM)
Paper: Gut microbiota and tuberculosis. Yanhua Liu, et al. Imeta. 2025 Aug;4(4). PMC12371273, F4
Candidate Homo sapiens genes, from OCR of the figure and alias matching: CD14, APC, STAT4

Caption: Multimodal regulation of host immunity by the gut microbiota (GM). The GM modulates the host immune system through multiple pathways. First, microbial components are recognized by pattern recognition receptors (e.g., TLRs) expressed on innate immune cells, activating downstream signaling cascades such as the phosphoinositide 3‐kinase (PI3K) pathway. This leads to the inactivation of glycogen synthase kinase 3β (GSK‐3β) and subsequent activation of cyclic adenosine monophosphate (cAMP) response element‐binding protein (CREB)‐dependent transcription of anti‐inflammatory genes, promoting the release of cytokines and other immunomodulatory factors. Second, microbial metabolites, such as SCFAs, bind to G protein‐coupled receptors (GPCRs) to drive the expansion of mucosal regulatory T cells (Tregs), thereby suppressing pro‐inflammatory responses. SCFAs also promote macrophage polarization through the gut–lung axis and enhance the memory function of CD8 + T cells, while stimulating B cell‐mediated secretion of immunoglobulin A (IgA), thereby strengthening mucosal and systemic immunity. In addition, specific bacteria taxa (e.g., Bacteroides, Clostridium, and Prevotella) promote the differentiation of CD4+ T cells into T helper 17 (Th17) and Tregs, contributing to the regulation of adaptive immunity. Moreover, bacterial polysaccharides can regulate T helper cell fate through activating signal transducer and activator of transcription 4 (STAT4) signaling in the presence of IL‐12 to promote Th1 differentiation, or STAT6 signaling under IL‐4 to promote Th2 responses, thus maintaining Th1/Th2 homeostasis
